HP (haptoglobin)
Signalling relations curated in SPIKE. Organism: Homo sapiens.

- Interacts with: APOE [PMID 19758344]; APOA1 [PMID 19758344]